MNXR194076: L-proline betaine,NADH:oxygen oxidoreductase (formaldehyde-forming)

Reaction: NADH + L-proline betaine + H(+) + O2 = N-methyl-L-proline + formaldehyde + NAD(+) + H2O
Mass and charge balanced.
Compounds:
- NADH (MNXM10; chebi:57945), C21H27N7O14P2, charge -2, SMILES NC(=O)C1=CN([C@@H]2O[C@H](COP(=O)([O-])OP(=O)([O-])OC[C@H]3O[C@@H](N4C=NC5=C4N=CN=C5N)[C@H](O)[C@@H]3O)[C@@H](O)[C@H]2O)C=CC1
- L-proline betaine (MNXM18941; chebi:35280), C7H13NO2, charge 0, SMILES C[N+]1(C)CCC[C@H]1C(=O)[O-]
- H(+) (MNXM1; mnx:PROTON), H, charge 1, SMILES [H+]
- O2 (MNXM735438; chebi:15379), O2, charge 0, SMILES O=O
- N-methyl-L-proline (MNXM12285; chebi:133743), C6H11NO2, charge 0, SMILES C[NH+]1CCC[C@H]1C(=O)[O-]
- formaldehyde (MNXM1364673; chebi:16842), CH2O, charge 0, SMILES [H]C([H])=O
- NAD(+) (MNXM8; chebi:57540), C21H26N7O14P2, charge -1, SMILES NC(=O)C1=CC=C[N+]([C@@H]2O[C@H](COP(=O)([O-])OP(=O)([O-])OC[C@H]3O[C@@H](N4C=NC5=C4N=CN=C5N)[C@H](O)[C@@H]3O)[C@@H](O)[C@H]2O)=C1
- H2O (WATER; mnx:WATER), H2O, charge 0, SMILES [H]O[H]
EC numbers: 1.14.13.247 (stachydrine N-demethylase)

The same reaction in each source database:
- KEGG R12511 (L-proline betaine,NADH:oxygen oxidoreductase (formaldehyde-forming)): Stachydrine + NADH + H+ + Oxygen <=> N-Methyl-L-proline + Formaldehyde + NAD+ + H2O
- Rhea 61616: L-proline betaine + NADH + O2 + H(+) = N-methyl-L-proline + formaldehyde + NAD(+) + H2O
